Reaction: 1,2-Diacyl-sn-glycerol(16:0/16:1(9Z)) (MNXM1091511) + Phosphatidylcholine(18:2(9Z,12Z)/16:1(9Z)) (MNXM1093780) = 1-18:2(9Z,12Z)-2-lysophosphatidylcholine (MNXM1091653) + Triacylglycerol (16:0/16:1(9Z)/16:1(9Z)) (MNXM1094177)
Not balanced or not checked.
Compounds:
- 1,2-Diacyl-sn-glycerol(16:0/16:1(9Z)) (MNXM1091511; biggM:12dgr1601619Z)
- Phosphatidylcholine(18:2(9Z,12Z)/16:1(9Z)) (MNXM1093780; biggM:pc182n61619Z)
- 1-18:2(9Z,12Z)-2-lysophosphatidylcholine (MNXM1091653; biggM:1agpc182)
- Triacylglycerol (16:0/16:1(9Z)/16:1(9Z)) (MNXM1094177; biggM:tag1601619Z1619Z)

The same reaction in each source database:
- BiGG: 1-18:2(9Z,12Z)-2-lysophosphatidylcholine + Triacylglycerol (16:0/16:1(9Z)/16:1(9Z)) = 1,2-Diacyl-sn-glycerol(16:0/16:1(9Z)) + Phosphatidylcholine(18:2(9Z,12Z)/16:1(9Z))

Names: Phospholipid: diacylglycerol acyltransferase (16:0/16:1(9Z)/16:1(9Z))

Source identifiers: BiGG PLDAGAT_PALM_HDE_HDE_PC_8_c
MetaNetX MNXR162003
